Transport, extracellular in Homo sapiens (part 15 of 22)
Subsystem of Recon3D, a genome-scale metabolic model of Homo sapiens, version 3.01. It holds 2851 reactions and 317 genes.

1821. Transport of GlnLysLys, Extracellular
   H+ [extracellular space] + Glutaminyl-Lysyl-Lysine [extracellular space] <=> H+ [cytosol] + Glutaminyl-Lysyl-Lysine [cytosol]
   Genes: SLC15A1 or SLC15A2

1822. Transport of GlnLysTrp, Extracellular
   H+ [extracellular space] + Glutaminyl-Lysyl-Tryptophan [extracellular space] <=> H+ [cytosol] + Glutaminyl-Lysyl-Tryptophan [cytosol]
   Genes: SLC15A1 or SLC15A2

1823. Transport of GlnProGlu, Extracellular
   H+ [extracellular space] + Glutaminyl-Prolyl-Glutamate [extracellular space] <=> H+ [cytosol] + Glutaminyl-Prolyl-Glutamate [cytosol]
   Genes: SLC15A1 or SLC15A2

1824. Transport of GlnTrpGlu, Extracellular
   H+ [extracellular space] + Glutaminyl-Tryptophanyl-Glutamate [extracellular space] <=> H+ [cytosol] + Glutaminyl-Tryptophanyl-Glutamate [cytosol]
   Genes: SLC15A1 or SLC15A2

1825. Transport of GlntyrLeu, Extracellular
   H+ [extracellular space] + Glutaminyl-Tyrosyl-Leucine [extracellular space] <=> H+ [cytosol] + Glutaminyl-Tyrosyl-Leucine [cytosol]
   Genes: SLC15A1 or SLC15A2

1826. Transport of GluArgLeu, Extracellular
   H+ [extracellular space] + Glutaminyl-Arginyl-Leucine [extracellular space] <=> H+ [cytosol] + Glutaminyl-Arginyl-Leucine [cytosol]
   Genes: SLC15A1 or SLC15A2

1827. Transport of GluAsnLeu, Extracellular
   H+ [extracellular space] + Glutaminyl-Asparaginyl-Leucine [extracellular space] <=> H+ [cytosol] + Glutaminyl-Asparaginyl-Leucine [cytosol]
   Genes: SLC15A1 or SLC15A2

1828. Transport of GluGlu, Extracellular
   H+ [extracellular space] + Glutamyl-Glutamate [extracellular space] <=> H+ [cytosol] + Glutamyl-Glutamate [cytosol]
   Genes: SLC15A1 or SLC15A2

1829. Transport of GluIleLys, Extracellular
   H+ [extracellular space] + Glutamyl-Isoleucyl-Lysine [extracellular space] <=> H+ [cytosol] + Glutamyl-Isoleucyl-Lysine [cytosol]
   Genes: SLC15A1 or SLC15A2

1830. Transport of GluLeu, Extracellular
   H+ [extracellular space] + Glutamyl-Leucine [extracellular space] <=> H+ [cytosol] + Glutamyl-Leucine [cytosol]
   Genes: SLC15A1 or SLC15A2

1831. Transport of GluMet, Extracellular
   H+ [extracellular space] + Glutamyl-Methionine [extracellular space] <=> H+ [cytosol] + Glutamyl-Methionine [cytosol]
   Genes: SLC15A1 or SLC15A2

1832. Transport of GluMetHis, Extracellular
   H+ [extracellular space] + Glutamyl-Methioninyl-Histidine [extracellular space] <=> H+ [cytosol] + Glutamyl-Methioninyl-Histidine [cytosol]
   Genes: SLC15A1 or SLC15A2

1833. Transport of GluThr, Extracellular
   H+ [extracellular space] + Glutamyl-Threonine [extracellular space] <=> H+ [cytosol] + Glutamyl-Threonine [cytosol]
   Genes: SLC15A1 or SLC15A2

1834. Transport of GluThrLys, Extracellular
   H+ [extracellular space] + Glutamyl-Threonyl-Lysine [extracellular space] <=> H+ [cytosol] + Glutamyl-Threonyl-Lysine [cytosol]
   Genes: SLC15A1 or SLC15A2

1835. Transport of GluTrpAla, Extracellular
   H+ [extracellular space] + Glutamyl-Tryptophanyl-Alanine [extracellular space] <=> H+ [cytosol] + Glutamyl-Tryptophanyl-Alanine [cytosol]
   Genes: SLC15A1 or SLC15A2

1836. Transport of GlyHisAsn, Extracellular
   H+ [extracellular space] + Glycyl-Histidyl-Asparagine [extracellular space] <=> H+ [cytosol] + Glycyl-Histidyl-Asparagine [cytosol]
   Genes: SLC15A1 or SLC15A2

1837. Transport of GlyHisLys, Extracellular
   H+ [extracellular space] + Glycyl-Histidyl-Lysine [extracellular space] <=> H+ [cytosol] + Glycyl-Histidyl-Lysine [cytosol]
   Genes: SLC15A1 or SLC15A2

1838. Transport of GlyLysCys, Extracellular
   H+ [extracellular space] + Glycyl-Lysyl-Cysteine [extracellular space] <=> H+ [cytosol] + Glycyl-Lysyl-Cysteine [cytosol]
   Genes: SLC15A1 or SLC15A2

1839. Transport of GlyLysPhe, Extracellular
   H+ [extracellular space] + Glycyl-Lysyl-Phenylalanine [extracellular space] <=> H+ [cytosol] + Glycyl-Lysyl-Phenylalanine [cytosol]
   Genes: SLC15A1 or SLC15A2

1840. Transport of GlytyrLys, Extracellular
   H+ [extracellular space] + Glycyl-Tyrosyl-Lysine [extracellular space] <=> H+ [cytosol] + Glycyl-Tyrosyl-Lysine [cytosol]
   Genes: SLC15A1 or SLC15A2

1841. Transport of GlyValHis, Extracellular
   H+ [extracellular space] + Glycyl-Valyl-Histidine [extracellular space] <=> H+ [cytosol] + Glycyl-Valyl-Histidine [cytosol]
   Genes: SLC15A1 or SLC15A2

1842. Transport of HisArgCys, Extracellular
   H+ [extracellular space] + Histidyl-Arginyl-Cysteine [extracellular space] <=> H+ [cytosol] + Histidyl-Arginyl-Cysteine [cytosol]
   Genes: SLC15A1 or SLC15A2

1843. Transport of HisArgSer, Extracellular
   H+ [extracellular space] + Histidyl-Arginyl-Serine [extracellular space] <=> H+ [cytosol] + Histidyl-Arginyl-Serine [cytosol]
   Genes: SLC15A1 or SLC15A2

1844. Transport of HisAsp, Extracellular
   H+ [extracellular space] + Histidyl-Aspartate [extracellular space] <=> H+ [cytosol] + Histidyl-Aspartate [cytosol]
   Genes: SLC15A1 or SLC15A2

1845. Transport of HisCysCys, Extracellular
   H+ [extracellular space] + Histidyl-Cystyl-Cysteine [extracellular space] <=> H+ [cytosol] + Histidyl-Cystyl-Cysteine [cytosol]
   Genes: SLC15A1 or SLC15A2

1846. Transport of HisGlnAla, Extracellular
   H+ [extracellular space] + Histidyl-Glutaminyl-Alanine [extracellular space] <=> H+ [cytosol] + Histidyl-Glutaminyl-Alanine [cytosol]
   Genes: SLC15A1 or SLC15A2

1847. Transport of HisGlu, Extracellular
   H+ [extracellular space] + Histidyl-Glutamate [extracellular space] <=> H+ [cytosol] + Histidyl-Glutamate [cytosol]
   Genes: SLC15A1 or SLC15A2

1848. Transport of HisGluGln, Extracellular
   H+ [extracellular space] + Histidyl-Glutamyl-Glutamine [extracellular space] <=> H+ [cytosol] + Histidyl-Glutamyl-Glutamine [cytosol]
   Genes: SLC15A1 or SLC15A2

1849. Transport of HisGlyLys, Extracellular
   H+ [extracellular space] + Histidyl-Lysyl-Lysine [extracellular space] <=> H+ [cytosol] + Histidyl-Lysyl-Lysine [cytosol]
   Genes: SLC15A1 or SLC15A2

1850. Transport of HisHisLys, Extracellular
   H+ [extracellular space] + Histidyl-Histidyl-Lysine [extracellular space] <=> H+ [cytosol] + Histidyl-Histidyl-Lysine [cytosol]
   Genes: SLC15A1 or SLC15A2

1851. Transport of HisLysAla, Extracellular
   H+ [extracellular space] + Histidyl-Lysyl-Alanine [extracellular space] <=> H+ [cytosol] + Histidyl-Lysyl-Alanine [cytosol]
   Genes: SLC15A1 or SLC15A2

1852. Transport of HisLysGlu, Extracellular
   H+ [extracellular space] + Histidyl-Lysyl-Glutamate [extracellular space] <=> H+ [cytosol] + Histidyl-Lysyl-Glutamate [cytosol]
   Genes: SLC15A1 or SLC15A2

1853. Transport of HisLysIle, Extracellular
   H+ [extracellular space] + Histidyl-Lysyl-Isoleucine [extracellular space] <=> H+ [cytosol] + Histidyl-Lysyl-Isoleucine [cytosol]
   Genes: SLC15A1 or SLC15A2

1854. Transport of HisLysThr, Extracellular
   H+ [extracellular space] + Histidyl-Lysyl-Threonine [extracellular space] <=> H+ [cytosol] + Histidyl-Lysyl-Threonine [cytosol]
   Genes: SLC15A1 or SLC15A2

1855. Transport of HisLysVal, Extracellular
   H+ [extracellular space] + Histidyl-Lysyl-Valine [extracellular space] <=> H+ [cytosol] + Histidyl-Lysyl-Valine [cytosol]
   Genes: SLC15A1 or SLC15A2

1856. Transport of HisMet, Extracellular
   H+ [extracellular space] + Histidyl-Methionine [extracellular space] <=> H+ [cytosol] + Histidyl-Methionine [cytosol]
   Genes: SLC15A1 or SLC15A2

1857. Transport of HisMetGln, Extracellular
   H+ [extracellular space] + Histidyl-Methionyl-Glutamine [extracellular space] <=> H+ [cytosol] + Histidyl-Methionyl-Glutamine [cytosol]
   Genes: SLC15A1 or SLC15A2

1858. Transport of HisPheArg, Extracellular
   H+ [extracellular space] + Histidyl-Phenylalanyl-Arginine [extracellular space] <=> H+ [cytosol] + Histidyl-Phenylalanyl-Arginine [cytosol]
   Genes: SLC15A1 or SLC15A2

1859. Transport of HisProLys, Extracellular
   H+ [extracellular space] + Histidyl-Prolyl-Lysine [extracellular space] <=> H+ [cytosol] + Histidyl-Prolyl-Lysine [cytosol]
   Genes: SLC15A1 or SLC15A2

1860. Transport of HisTrpHis, Extracellular
   H+ [extracellular space] + Histidyl-Tryptophanyl-Histidine [extracellular space] <=> H+ [cytosol] + Histidyl-Tryptophanyl-Histidine [cytosol]
   Genes: SLC15A1 or SLC15A2

1861. Transport of IleArgIle, Extracellular
   H+ [extracellular space] + Isoleucyl-Arginyl-Isoleucine [extracellular space] <=> H+ [cytosol] + Isoleucyl-Arginyl-Isoleucine [cytosol]
   Genes: SLC15A1 or SLC15A2

1862. Transport of IleAsnHis, Extracellular
   H+ [extracellular space] + Isoleucyl-Asparaginyl-Histidine [extracellular space] <=> H+ [cytosol] + Isoleucyl-Asparaginyl-Histidine [cytosol]
   Genes: SLC15A1 or SLC15A2

1863. Transport of IleAsp, Extracellular
   H+ [extracellular space] + Isolecyl-Aspartate [extracellular space] <=> H+ [cytosol] + Isolecyl-Aspartate [cytosol]
   Genes: SLC15A1 or SLC15A2

1864. Transport of IleGlnGlu, Extracellular
   H+ [extracellular space] + Isolecyl-Glutaminyl-Glutamate [extracellular space] <=> H+ [cytosol] + Isolecyl-Glutaminyl-Glutamate [cytosol]
   Genes: SLC15A1 or SLC15A2

1865. Transport of IleGlyArg, Extracellular
   H+ [extracellular space] + Isolecyl-Glycyl-Arginine [extracellular space] <=> H+ [cytosol] + Isolecyl-Glycyl-Arginine [cytosol]
   Genes: SLC15A1 or SLC15A2

1866. Transport of IleProLys, Extracellular
   H+ [extracellular space] + Isolecyl-Prolyl-Lysine [extracellular space] <=> H+ [cytosol] + Isolecyl-Prolyl-Lysine [cytosol]
   Genes: SLC15A1 or SLC15A2

1867. Transport of IleSerArg, Extracellular
   H+ [extracellular space] + Isolecyl-Seryl-Arginine [extracellular space] <=> H+ [cytosol] + Isolecyl-Seryl-Arginine [cytosol]
   Genes: SLC15A1 or SLC15A2

1868. Transport of IleTrptyr, Extracellular
   H+ [extracellular space] + Isolecyl-Tryptophanyl-Tyrosine [extracellular space] <=> H+ [cytosol] + Isolecyl-Tryptophanyl-Tyrosine [cytosol]
   Genes: SLC15A1 or SLC15A2

1869. Transport of LeuAlaArg, Extracellular
   H+ [extracellular space] + Leucyl-Alanyl-Arginine [extracellular space] <=> H+ [cytosol] + Leucyl-Alanyl-Arginine [cytosol]
   Genes: SLC15A1 or SLC15A2

1870. Transport of LeuAsnAsp, Extracellular
   H+ [extracellular space] + Leucyl-Asparaginyl-Aspartate [extracellular space] <=> H+ [cytosol] + Leucyl-Asparaginyl-Aspartate [cytosol]
   Genes: SLC15A1 or SLC15A2

1871. Transport of LeuAspLys, Extracellular
   H+ [extracellular space] + Leucyl-Aspartyl-Lysine [extracellular space] <=> H+ [cytosol] + Leucyl-Aspartyl-Lysine [cytosol]
   Genes: SLC15A1 or SLC15A2

1872. Transport of LeuLeuTrp, Extracellular
   H+ [extracellular space] + Leucyl-Leucyl-Tryptophan [extracellular space] <=> H+ [cytosol] + Leucyl-Leucyl-Tryptophan [cytosol]
   Genes: SLC15A1 or SLC15A2

1873. Transport of LeuPro, Extracellular
   H+ [extracellular space] + Leucyl-Proline [extracellular space] <=> H+ [cytosol] + Leucyl-Proline [cytosol]
   Genes: SLC15A1 or SLC15A2

1874. Transport of LeuProArg, Extracellular
   H+ [extracellular space] + Leucyl-Prolyl-Arginine [extracellular space] <=> H+ [cytosol] + Leucyl-Prolyl-Arginine [cytosol]
   Genes: SLC15A1 or SLC15A2

1875. Transport of LeuSerTrp, Extracellular
   H+ [extracellular space] + Leucyl-Seryl-Tryptophan [extracellular space] <=> H+ [cytosol] + Leucyl-Seryl-Tryptophan [cytosol]
   Genes: SLC15A1 or SLC15A2

1876. Transport of LeuTrp, Extracellular
   H+ [extracellular space] + Leucyl-Tryptophan [extracellular space] <=> H+ [cytosol] + Leucyl-Tryptophan [cytosol]
   Genes: SLC15A1 or SLC15A2

1877. Transport of LeuTrpArg, Extracellular
   H+ [extracellular space] + Leucyl-Tryptophanyl-Arginine [extracellular space] <=> H+ [cytosol] + Leucyl-Tryptophanyl-Arginine [cytosol]
   Genes: SLC15A1 or SLC15A2

1878. Transport of Leutyrtyr, Extracellular
   H+ [extracellular space] + Leucyl-Tyrosyl-Tyrosine [extracellular space] <=> H+ [cytosol] + Leucyl-Tyrosyl-Tyrosine [cytosol]
   Genes: SLC15A1 or SLC15A2

1879. Transport of LeuVal, Extracellular
   H+ [extracellular space] + Leucyl-Valine [extracellular space] <=> H+ [cytosol] + Leucyl-Valine [cytosol]
   Genes: SLC15A1 or SLC15A2

1880. Transport of LysArgLeu, Extracellular
   H+ [extracellular space] + Lysyl-Arginyl-Leucine [extracellular space] <=> H+ [cytosol] + Lysyl-Arginyl-Leucine [cytosol]
   Genes: SLC15A1 or SLC15A2

1881. Transport of LysCysHis, Extracellular
   H+ [extracellular space] + Lysyl-Cysteinyl-Histidine [extracellular space] <=> H+ [cytosol] + Lysyl-Cysteinyl-Histidine [cytosol]
   Genes: SLC15A1 or SLC15A2

1882. Transport of LysGlnPhe, Extracellular
   H+ [extracellular space] + Lysyl-Glutaminyl-Phenylalanine [extracellular space] <=> H+ [cytosol] + Lysyl-Glutaminyl-Phenylalanine [cytosol]
   Genes: SLC15A1 or SLC15A2

1883. Transport of LysGluGlu, Extracellular
   H+ [extracellular space] + Lysyl-Glutamyl-Glutamate [extracellular space] <=> H+ [cytosol] + Lysyl-Glutamyl-Glutamate [cytosol]
   Genes: SLC15A1 or SLC15A2

1884. Transport of LysLysLys, Extracellular
   H+ [extracellular space] + Lysyl-Lysyl-Lysine [extracellular space] <=> H+ [cytosol] + Lysyl-Lysyl-Lysine [cytosol]
   Genes: SLC15A1 or SLC15A2

1885. Transport of LysPheIle, Extracellular
   H+ [extracellular space] + Lysyl-Phenylalanyl-Isoleucine [extracellular space] <=> H+ [cytosol] + Lysyl-Phenylalanyl-Isoleucine [cytosol]
   Genes: SLC15A1 or SLC15A2

1886. Transport of LysTrpArg, Extracellular
   H+ [extracellular space] + Lysyl-Tryptophanyl-Arginine [extracellular space] <=> H+ [cytosol] + Lysyl-Tryptophanyl-Arginine [cytosol]
   Genes: SLC15A1 or SLC15A2

1887. Transport of LystyrIle, Extracellular
   H+ [extracellular space] + Lysyl-Tyrosyl-Isoleucine [extracellular space] <=> H+ [cytosol] + Lysyl-Tyrosyl-Isoleucine [cytosol]
   Genes: SLC15A1 or SLC15A2

1888. Transport of LysValPhe, Extracellular
   H+ [extracellular space] + Lysyl-Valyl-Phenylalanine [extracellular space] <=> H+ [cytosol] + Lysyl-Valyl-Phenylalanine [cytosol]
   Genes: SLC15A1 or SLC15A2

1889. Transport of LysValTrp, Extracellular
   H+ [extracellular space] + Lysyl-Valyl-Tryptophan [extracellular space] <=> H+ [cytosol] + Lysyl-Valyl-Tryptophan [cytosol]
   Genes: SLC15A1 or SLC15A2

1890. Transport of MetArgLeu, Extracellular
   H+ [extracellular space] + Methionyl-Arginyl-Leucine [extracellular space] <=> H+ [cytosol] + Methionyl-Arginyl-Leucine [cytosol]
   Genes: SLC15A1 or SLC15A2

1891. Transport of MetAsntyr, Extracellular
   H+ [extracellular space] + Methionyl-Asparaginyl-Tyrosine [extracellular space] <=> H+ [cytosol] + Methionyl-Asparaginyl-Tyrosine [cytosol]
   Genes: SLC15A1 or SLC15A2

1892. Transport of MetGlntyr, Extracellular
   H+ [extracellular space] + Methionyl-Glutaminyl-Tyrosine [extracellular space] <=> H+ [cytosol] + Methionyl-Glutaminyl-Tyrosine [cytosol]
   Genes: SLC15A1 or SLC15A2

1893. Transport of MetGlyArg, Extracellular
   H+ [extracellular space] + Methionyl-Glycyl-Arginine [extracellular space] <=> H+ [cytosol] + Methionyl-Glycyl-Arginine [cytosol]
   Genes: SLC15A1 or SLC15A2

1894. Transport of MetHisLys, Extracellular
   H+ [extracellular space] + Methionyl-Histidyl-Lysine [extracellular space] <=> H+ [cytosol] + Methionyl-Histidyl-Lysine [cytosol]
   Genes: SLC15A1 or SLC15A2

1895. Transport of MetMetIle, Extracellular
   H+ [extracellular space] + Methionyl-Methionyl-Isoleucine [extracellular space] <=> H+ [cytosol] + Methionyl-Methionyl-Isoleucine [cytosol]
   Genes: SLC15A1 or SLC15A2

1896. Transport of MetPheArg, Extracellular
   H+ [extracellular space] + Methionyl-Phenylalanyl-Arginine [extracellular space] <=> H+ [cytosol] + Methionyl-Phenylalanyl-Arginine [cytosol]
   Genes: SLC15A1 or SLC15A2

1897. Transport of MetTrpPhe, Extracellular
   H+ [extracellular space] + Methionyl-Tryptophanyl-Phenylalanine [extracellular space] <=> H+ [cytosol] + Methionyl-Tryptophanyl-Phenylalanine [cytosol]
   Genes: SLC15A1 or SLC15A2

1898. Transport of PheAsnMet, Extracellular
   H+ [extracellular space] + Phenylalanyl-Asparaginyl-Methionine [extracellular space] <=> H+ [cytosol] + Phenylalanyl-Asparaginyl-Methionine [cytosol]
   Genes: SLC15A1 or SLC15A2

1899. Transport of PheAsp, Extracellular
   H+ [extracellular space] + Phenylalanyl-Aspartate [extracellular space] <=> H+ [cytosol] + Phenylalanyl-Aspartate [cytosol]
   Genes: SLC15A1 or SLC15A2

1900. Transport of PheGlnPhe, Extracellular
   H+ [extracellular space] + Phenylalanyl-Glutaminyl-Phenylalanine [extracellular space] <=> H+ [cytosol] + Phenylalanyl-Glutaminyl-Phenylalanine [cytosol]
   Genes: SLC15A1 or SLC15A2

1901. Transport of PheLeu, Extracellular
   H+ [extracellular space] + Phenylalanyl-Leucine [extracellular space] <=> H+ [cytosol] + Phenylalanyl-Leucine [cytosol]
   Genes: SLC15A1 or SLC15A2

1902. Transport of PheLeuAsp, Extracellular
   H+ [extracellular space] + Phenylalanyl-Leucyl-Aspartate [extracellular space] <=> H+ [cytosol] + Phenylalanyl-Leucyl-Aspartate [cytosol]
   Genes: SLC15A1 or SLC15A2

1903. Transport of PheLeuHis, Extracellular
   H+ [extracellular space] + Phenylalanyl-Leucyl-Histidine [extracellular space] <=> H+ [cytosol] + Phenylalanyl-Leucyl-Histidine [cytosol]
   Genes: SLC15A1 or SLC15A2

1904. Transport of PheLysAla, Extracellular
   H+ [extracellular space] + Phenylalanyl-Lysyl-Alanine [extracellular space] <=> H+ [cytosol] + Phenylalanyl-Lysyl-Alanine [cytosol]
   Genes: SLC15A1 or SLC15A2

1905. Transport of PheLysPro, Extracellular
   H+ [extracellular space] + Phenylalanyl-Lysyl-Proline [extracellular space] <=> H+ [cytosol] + Phenylalanyl-Lysyl-Proline [cytosol]
   Genes: SLC15A1 or SLC15A2

1906. Transport of PhePhe, Extracellular
   H+ [extracellular space] + Phenylalanyl-Phenylalanine [extracellular space] <=> H+ [cytosol] + Phenylalanyl-Phenylalanine [cytosol]
   Genes: SLC15A1 or SLC15A2

1907. Transport of PhePheAsn, Extracellular
   H+ [extracellular space] + Phenylalanyl-Phenylalaninyl-Asparagine [extracellular space] <=> H+ [cytosol] + Phenylalanyl-Phenylalaninyl-Asparagine [cytosol]
   Genes: SLC15A1 or SLC15A2

1908. Transport of PhePheThr, Extracellular
   H+ [extracellular space] + Phenylalanyl-Phenylalaninyl-Threonine [extracellular space] <=> H+ [cytosol] + Phenylalanyl-Phenylalaninyl-Threonine [cytosol]
   Genes: SLC15A1 or SLC15A2

1909. Transport of PheProArg, Extracellular
   H+ [extracellular space] + Phenylalanyl-Prolyl-Arginine [extracellular space] <=> H+ [cytosol] + Phenylalanyl-Prolyl-Arginine [cytosol]
   Genes: SLC15A1 or SLC15A2

1910. Transport of PheSerTrp, Extracellular
   H+ [extracellular space] + Phenylalanyl-Seryl-Tryptophan [extracellular space] <=> H+ [cytosol] + Phenylalanyl-Seryl-Tryptophan [cytosol]
   Genes: SLC15A1 or SLC15A2

1911. Transport of PheThrLys, Extracellular
   H+ [extracellular space] + Phenylalanyl-Threonyl-Lysine [extracellular space] <=> H+ [cytosol] + Phenylalanyl-Threonyl-Lysine [cytosol]
   Genes: SLC15A1 or SLC15A2

1912. Transport of PheTrpLeu, Extracellular
   H+ [extracellular space] + Phenylalanyl-Tryptophanyl-Leucine [extracellular space] <=> H+ [cytosol] + Phenylalanyl-Tryptophanyl-Leucine [cytosol]
   Genes: SLC15A1 or SLC15A2

1913. Transport of Phetyr, Extracellular
   H+ [extracellular space] + Phenylalanyl-Tyrosine [extracellular space] <=> H+ [cytosol] + Phenylalanyl-Tyrosine [cytosol]
   Genes: SLC15A1 or SLC15A2

1914. Transport of PhetyrGln, Extracellular
   H+ [extracellular space] + Phenylalanyl-Tyrosinyl-Glutamine [extracellular space] <=> H+ [cytosol] + Phenylalanyl-Tyrosinyl-Glutamine [cytosol]
   Genes: SLC15A1 or SLC15A2

1915. Transport of PhetyrLys, Extracellular
   H+ [extracellular space] + Phenylalanyl-Tyrosinyl-Lysine [extracellular space] <=> H+ [cytosol] + Phenylalanyl-Tyrosinyl-Lysine [cytosol]
   Genes: SLC15A1 or SLC15A2

1916. Transport of ProArgAsp, Extracellular
   H+ [extracellular space] + Prolyl-Arginyl-Aspartate [extracellular space] <=> H+ [cytosol] + Prolyl-Arginyl-Aspartate [cytosol]
   Genes: SLC15A1 or SLC15A2

1917. Transport of ProArgCys, Extracellular
   H+ [extracellular space] + Prolyl-Arginyl-Cysteine [extracellular space] <=> H+ [cytosol] + Prolyl-Arginyl-Cysteine [cytosol]
   Genes: SLC15A1 or SLC15A2

1918. Transport of ProAsnCys, Extracellular
   H+ [extracellular space] + Prolyl-Asparaginyl-Cysteine [extracellular space] <=> H+ [cytosol] + Prolyl-Asparaginyl-Cysteine [cytosol]
   Genes: SLC15A1 or SLC15A2

1919. Transport of ProCys, Extracellular
   H+ [extracellular space] + Prolyl-Cysteine [extracellular space] <=> H+ [cytosol] + Prolyl-Cysteine [cytosol]
   Genes: SLC15A1 or SLC15A2

1920. Transport of ProGlnPro, Extracellular
   H+ [extracellular space] + Prolyl-Glutaminyl-Proline [extracellular space] <=> H+ [cytosol] + Prolyl-Glutaminyl-Proline [cytosol]
   Genes: SLC15A1 or SLC15A2

1921. Transport of ProGluLys, Extracellular
   H+ [extracellular space] + Prolyl-Glutamatsyl-Lysine [extracellular space] <=> H+ [cytosol] + Prolyl-Glutamatsyl-Lysine [cytosol]
   Genes: SLC15A1 or SLC15A2

1922. Transport of ProHis, Extracellular
   H+ [extracellular space] + Prolyl-Histidine [extracellular space] <=> H+ [cytosol] + Prolyl-Histidine [cytosol]
   Genes: SLC15A1 or SLC15A2

1923. Transport of ProHistyr, Extracellular
   H+ [extracellular space] + Prolyl-Histidyl-Tyrosine [extracellular space] <=> H+ [cytosol] + Prolyl-Histidyl-Tyrosine [cytosol]
   Genes: SLC15A1 or SLC15A2

1924. Transport of ProLeuArg, Extracellular
   H+ [extracellular space] + Prolyl-Leucyl-Arginine [extracellular space] <=> H+ [cytosol] + Prolyl-Leucyl-Arginine [cytosol]
   Genes: SLC15A1 or SLC15A2

1925. Transport of ProLysPro, Extracellular
   H+ [extracellular space] + Prolyl-Lysyl-Proline [extracellular space] <=> H+ [cytosol] + Prolyl-Lysyl-Proline [cytosol]
   Genes: SLC15A1 or SLC15A2

1926. Transport of ProPhe, Extracellular
   H+ [extracellular space] + Prolyl-Phenylalanine [extracellular space] <=> H+ [cytosol] + Prolyl-Phenylalanine [cytosol]
   Genes: SLC15A1 or SLC15A2

1927. Transport of ProProArg, Extracellular
   H+ [extracellular space] + Prolyl-Prolyl-Arginine [extracellular space] <=> H+ [cytosol] + Prolyl-Prolyl-Arginine [cytosol]
   Genes: SLC15A1 or SLC15A2

1928. Transport of ProProPro, Extracellular
   H+ [extracellular space] + Prolyl-Prolyl-Proline [extracellular space] <=> H+ [cytosol] + Prolyl-Prolyl-Proline [cytosol]
   Genes: SLC15A1 or SLC15A2

1929. Transport of ProTrpLys, Extracellular
   H+ [extracellular space] + Prolyl-Tryptophanyl-Lysine [extracellular space] <=> H+ [cytosol] + Prolyl-Tryptophanyl-Lysine [cytosol]
   Genes: SLC15A1 or SLC15A2

1930. Transport of ProTrpThr, Extracellular
   H+ [extracellular space] + Prolyl-Tryptophanyl-Threonine [extracellular space] <=> H+ [cytosol] + Prolyl-Tryptophanyl-Threonine [cytosol]
   Genes: SLC15A1 or SLC15A2

1931. Transport of ProValGln, Extracellular
   H+ [extracellular space] + Prolyl-Valyl-Glutamine [extracellular space] <=> H+ [cytosol] + Prolyl-Valyl-Glutamine [cytosol]
   Genes: SLC15A1 or SLC15A2

1932. Transport of SerArgAla, Extracellular
   H+ [extracellular space] + Seryl-Arginyl-Alanine [extracellular space] <=> H+ [cytosol] + Seryl-Arginyl-Alanine [cytosol]
   Genes: SLC15A1 or SLC15A2

1933. Transport of SerArgTrp, Extracellular
   H+ [extracellular space] + Seryl-Arginyl-Tryptophan [extracellular space] <=> H+ [cytosol] + Seryl-Arginyl-Tryptophan [cytosol]
   Genes: SLC15A1 or SLC15A2

1934. Transport of SerCysArg, Extracellular
   H+ [extracellular space] + Seryl-Cysteinyl-Arginine [extracellular space] <=> H+ [cytosol] + Seryl-Cysteinyl-Arginine [cytosol]
   Genes: SLC15A1 or SLC15A2

1935. Transport of SerGlyGlu, Extracellular
   H+ [extracellular space] + Seryl-Glycyl-Glutamate [extracellular space] <=> H+ [cytosol] + Seryl-Glycyl-Glutamate [cytosol]
   Genes: SLC15A1 or SLC15A2

1936. Transport of SerLysHis, Extracellular
   H+ [extracellular space] + Seryl-Lysyl-Histidine [extracellular space] <=> H+ [cytosol] + Seryl-Lysyl-Histidine [cytosol]
   Genes: SLC15A1 or SLC15A2

1937. Transport of SerPheLys, Extracellular
   H+ [extracellular space] + Seryl-Phenylalanyl-Lysine [extracellular space] <=> H+ [cytosol] + Seryl-Phenylalanyl-Lysine [cytosol]
   Genes: SLC15A1 or SLC15A2

1938. Transport of SerTrpHis, Extracellular
   H+ [extracellular space] + Seryl-Tryptophanyl-Histidine [extracellular space] <=> H+ [cytosol] + Seryl-Tryptophanyl-Histidine [cytosol]
   Genes: SLC15A1 or SLC15A2

1939. Transport of ThrArgtyr, Extracellular
   H+ [extracellular space] + Threonyl-Arginyl-Tyrosine [extracellular space] <=> H+ [cytosol] + Threonyl-Arginyl-Tyrosine [cytosol]
   Genes: SLC15A1 or SLC15A2

1940. Transport of ThrAsntyr, Extracellular
   H+ [extracellular space] + Threonyl-Asparaginyl-Tyrosine [extracellular space] <=> H+ [cytosol] + Threonyl-Asparaginyl-Tyrosine [cytosol]
   Genes: SLC15A1 or SLC15A2

1941. Transport of ThrGlnGlu, Extracellular
   H+ [extracellular space] + Threonyl-Glutaminyl-Glutamate [extracellular space] <=> H+ [cytosol] + Threonyl-Glutaminyl-Glutamate [cytosol]
   Genes: SLC15A1 or SLC15A2

1942. Transport of ThrGlntyr, Extracellular
   H+ [extracellular space] + Threonyl-Glutaminyl-Tyrosine [extracellular space] <=> H+ [cytosol] + Threonyl-Glutaminyl-Tyrosine [cytosol]
   Genes: SLC15A1 or SLC15A2

1943. Transport of ThrHisHis, Extracellular
   H+ [extracellular space] + Threonyl-Histidinyl-Histidine [extracellular space] <=> H+ [cytosol] + Threonyl-Histidinyl-Histidine [cytosol]
   Genes: SLC15A1 or SLC15A2

1944. Transport of ThrIleArg, Extracellular
   H+ [extracellular space] + Threonyl-Isoleucyl-Arginine [extracellular space] <=> H+ [cytosol] + Threonyl-Isoleucyl-Arginine [cytosol]
   Genes: SLC15A1 or SLC15A2

1945. Transport of ThrMetArg, Extracellular
   H+ [extracellular space] + Threonyl-Methionyl-Arginine [extracellular space] <=> H+ [cytosol] + Threonyl-Methionyl-Arginine [cytosol]
   Genes: SLC15A1 or SLC15A2

1946. Transport of ThrPheArg, Extracellular
   H+ [extracellular space] + Threonyl-Phenylalanyl-Arginine [extracellular space] <=> H+ [cytosol] + Threonyl-Phenylalanyl-Arginine [cytosol]
   Genes: SLC15A1 or SLC15A2

1947. Transport of ThrSerArg, Extracellular
   H+ [extracellular space] + Threonyl-Seryl-Arginine [extracellular space] <=> H+ [cytosol] + Threonyl-Seryl-Arginine [cytosol]
   Genes: SLC15A1 or SLC15A2

1948. Transport of ThrThrArg, Extracellular
   H+ [extracellular space] + Threonyl-Threonyl-Arginine [extracellular space] <=> H+ [cytosol] + Threonyl-Threonyl-Arginine [cytosol]
   Genes: SLC15A1 or SLC15A2

1949. Transport of ThrtyrMet, Extracellular
   H+ [extracellular space] + Threonyl-Tyrosyl-Methionine [extracellular space] <=> H+ [cytosol] + Threonyl-Tyrosyl-Methionine [cytosol]
   Genes: SLC15A1 or SLC15A2

1950. Transport of TrpAlaPro, Extracellular
   H+ [extracellular space] + Tryptophanyl-Alanyl-Proline [extracellular space] <=> H+ [cytosol] + Tryptophanyl-Alanyl-Proline [cytosol]
   Genes: SLC15A1 or SLC15A2

1951. Transport of TrpArgAla, Extracellular
   H+ [extracellular space] + Tryptophanyl-Arginyl-Alanine [extracellular space] <=> H+ [cytosol] + Tryptophanyl-Arginyl-Alanine [cytosol]
   Genes: SLC15A1 or SLC15A2

1952. Transport of TrpAspAsp, Extracellular
   H+ [extracellular space] + Tryptophanyl-Aspartyl-Aspartate [extracellular space] <=> H+ [cytosol] + Tryptophanyl-Aspartyl-Aspartate [cytosol]
   Genes: SLC15A1 or SLC15A2

1953. Transport of TrpGlnGln, Extracellular
   H+ [extracellular space] + Tryptophanyl-Glutaminyl-Glutamine [extracellular space] <=> H+ [cytosol] + Tryptophanyl-Glutaminyl-Glutamine [cytosol]
   Genes: SLC15A1 or SLC15A2

1954. Transport of TrpGluGly, Extracellular
   H+ [extracellular space] + Tryptophanyl-Glutamyl-Glycine [extracellular space] <=> H+ [cytosol] + Tryptophanyl-Glutamyl-Glycine [cytosol]
   Genes: SLC15A1 or SLC15A2

1955. Transport of TrpGluLeu, Extracellular
   H+ [extracellular space] + Tryptophanyl-Glutamyl-Leucine [extracellular space] <=> H+ [cytosol] + Tryptophanyl-Glutamyl-Leucine [cytosol]
   Genes: SLC15A1 or SLC15A2

1956. Transport of TrpGluPro, Extracellular
   H+ [extracellular space] + Tryptophanyl-Glutamyl-Proline [extracellular space] <=> H+ [cytosol] + Tryptophanyl-Glutamyl-Proline [cytosol]
   Genes: SLC15A1 or SLC15A2

1957. Transport of TrpGlutyr, Extracellular
   H+ [extracellular space] + Tryptophanyl-Glutamyl-Tyrosine [extracellular space] <=> H+ [cytosol] + Tryptophanyl-Glutamyl-Tyrosine [cytosol]
   Genes: SLC15A1 or SLC15A2

1958. Transport of TrpGlyLeu, Extracellular
   H+ [extracellular space] + Tryptophanyl-Glycyl-Leucine [extracellular space] <=> H+ [cytosol] + Tryptophanyl-Glycyl-Leucine [cytosol]
   Genes: SLC15A1 or SLC15A2

1959. Transport of TrpGlyPhe, Extracellular
   H+ [extracellular space] + Tryptophanyl-Glycyl-Phenylalanine [extracellular space] <=> H+ [cytosol] + Tryptophanyl-Glycyl-Phenylalanine [cytosol]
   Genes: SLC15A1 or SLC15A2

1960. Transport of TrpGlyVal, Extracellular
   H+ [extracellular space] + Tryptophanyl-Glycyl-Valine [extracellular space] <=> H+ [cytosol] + Tryptophanyl-Glycyl-Valine [cytosol]
   Genes: SLC15A1 or SLC15A2

1961. Transport of TrpHisMet, Extracellular
   H+ [extracellular space] + Tryptophanyl-Histidyl-Methionine [extracellular space] <=> H+ [cytosol] + Tryptophanyl-Histidyl-Methionine [cytosol]
   Genes: SLC15A1 or SLC15A2

1962. Transport of TrpIleLys, Extracellular
   H+ [extracellular space] + Tryptophanyl-Isoleucyl-Lysine [extracellular space] <=> H+ [cytosol] + Tryptophanyl-Isoleucyl-Lysine [cytosol]
   Genes: SLC15A1 or SLC15A2

1963. Transport of TrpIleTrp, Extracellular
   H+ [extracellular space] + Tryptophanyl-Isoleucyl-Tryptophan [extracellular space] <=> H+ [cytosol] + Tryptophanyl-Isoleucyl-Tryptophan [cytosol]
   Genes: SLC15A1 or SLC15A2

1964. Transport of TrpLeuVal, Extracellular
   H+ [extracellular space] + Tryptophanyl-Leucyl-Valine [extracellular space] <=> H+ [cytosol] + Tryptophanyl-Leucyl-Valine [cytosol]
   Genes: SLC15A1 or SLC15A2

1965. Transport of TrpLys, Extracellular
   H+ [extracellular space] + Tryptophanyl-Lysine [extracellular space] <=> H+ [cytosol] + Tryptophanyl-Lysine [cytosol]
   Genes: SLC15A1 or SLC15A2

1966. Transport of TrpMetArg, Extracellular
   H+ [extracellular space] + Tryptophanyl-Methionyl-Arginine [extracellular space] <=> H+ [cytosol] + Tryptophanyl-Methionyl-Arginine [cytosol]
   Genes: SLC15A1 or SLC15A2

1967. Transport of TrpMetVal, Extracellular
   H+ [extracellular space] + Tryptophanyl-Methionyl-Valine [extracellular space] <=> H+ [cytosol] + Tryptophanyl-Methionyl-Valine [cytosol]
   Genes: SLC15A1 or SLC15A2

1968. Transport of TrpPhe, Extracellular
   H+ [extracellular space] + Tryptophanyl-Phenylalanine [extracellular space] <=> H+ [cytosol] + Tryptophanyl-Phenylalanine [cytosol]
   Genes: SLC15A1 or SLC15A2

1969. Transport of TrpProGly, Extracellular
   H+ [extracellular space] + Tryptophanyl-Prolyl-Glycine [extracellular space] <=> H+ [cytosol] + Tryptophanyl-Prolyl-Glycine [cytosol]
   Genes: SLC15A1 or SLC15A2

1970. Transport of TrpProLeu, Extracellular
   H+ [extracellular space] + Tryptophanyl-Prolyl-Leucine [extracellular space] <=> H+ [cytosol] + Tryptophanyl-Prolyl-Leucine [cytosol]
   Genes: SLC15A1 or SLC15A2

1971. Transport of TrpProVal, Extracellular
   H+ [extracellular space] + Tryptophanyl-Prolyl-Valine [extracellular space] <=> H+ [cytosol] + Tryptophanyl-Prolyl-Valine [cytosol]
   Genes: SLC15A1 or SLC15A2

1972. Transport of TrpSertyr, Extracellular
   H+ [extracellular space] + Tryptophanyl-Seryl-Tyrosine [extracellular space] <=> H+ [cytosol] + Tryptophanyl-Seryl-Tyrosine [cytosol]
   Genes: SLC15A1 or SLC15A2

1973. Transport of TrpThrGlu, Extracellular
   H+ [extracellular space] + Tryptophanyl-Threonyl-Glutamate [extracellular space] <=> H+ [cytosol] + Tryptophanyl-Threonyl-Glutamate [cytosol]
   Genes: SLC15A1 or SLC15A2

1974. Transport of TrpThrIle, Extracellular
   H+ [extracellular space] + Tryptophanyl-Threonyl-Isoleucine [extracellular space] <=> H+ [cytosol] + Tryptophanyl-Threonyl-Isoleucine [cytosol]
   Genes: SLC15A1 or SLC15A2

1975. Transport of TrpThrtyr, Extracellular
   H+ [extracellular space] + Tryptophanyl-Threonyl-Tyrosine [extracellular space] <=> H+ [cytosol] + Tryptophanyl-Threonyl-Tyrosine [cytosol]
   Genes: SLC15A1 or SLC15A2

1976. Transport of TrptyrGln, Extracellular
   H+ [extracellular space] + Tryptophanyl-Tyrosyl-Glutamine [extracellular space] <=> H+ [cytosol] + Tryptophanyl-Tyrosyl-Glutamine [cytosol]
   Genes: SLC15A1 or SLC15A2

1977. Transport of Trptyrtyr, Extracellular
   H+ [extracellular space] + Tryptophanyl-Tyrosyl-Tyrosine [extracellular space] <=> H+ [cytosol] + Tryptophanyl-Tyrosyl-Tyrosine [cytosol]
   Genes: SLC15A1 or SLC15A2

1978. Transport of TrpValAsp, Extracellular
   H+ [extracellular space] + Tryptophanyl-Valyl-Aspartate [extracellular space] <=> H+ [cytosol] + Tryptophanyl-Valyl-Aspartate [cytosol]
   Genes: SLC15A1 or SLC15A2

1979. Transport of TyrAla, Extracellular
   H+ [extracellular space] + Tyrosyl-Alanine [extracellular space] <=> H+ [cytosol] + Tyrosyl-Alanine [cytosol]
   Genes: SLC15A1 or SLC15A2

1980. Transport of TyrAlaPhe, Extracellular
   H+ [extracellular space] + Tyrosyl-Alaninyl-Phenylalanine [extracellular space] <=> H+ [cytosol] + Tyrosyl-Alaninyl-Phenylalanine [cytosol]
   Genes: SLC15A1 or SLC15A2

1981. Transport of TyrArgGlu, Extracellular
   H+ [extracellular space] + Tyrosyl-Arginyl-Glutamate [extracellular space] <=> H+ [cytosol] + Tyrosyl-Arginyl-Glutamate [cytosol]
   Genes: SLC15A1 or SLC15A2

1982. Transport of TyrArgSer, Extracellular
   H+ [extracellular space] + Tyrosyl-Arginyl-Serine [extracellular space] <=> H+ [cytosol] + Tyrosyl-Arginyl-Serine [cytosol]
   Genes: SLC15A1 or SLC15A2

1983. Transport of TyrAspArg, Extracellular
   H+ [extracellular space] + Tyrosyl-Aspartyl-Arginine [extracellular space] <=> H+ [cytosol] + Tyrosyl-Aspartyl-Arginine [cytosol]
   Genes: SLC15A1 or SLC15A2

1984. Transport of TyrCysGly, Extracellular
   H+ [extracellular space] + Tyrosyl-Cysteinyl-Glycine [extracellular space] <=> H+ [cytosol] + Tyrosyl-Cysteinyl-Glycine [cytosol]
   Genes: SLC15A1 or SLC15A2

1985. Transport of TyrCysThr, Extracellular
   H+ [extracellular space] + Tyrosyl-Cysteinyl-Threonine [extracellular space] <=> H+ [cytosol] + Tyrosyl-Cysteinyl-Threonine [cytosol]
   Genes: SLC15A1 or SLC15A2

1986. Transport of TyrGlu, Extracellular
   H+ [extracellular space] + Tyrosyl-Glutamate [extracellular space] <=> H+ [cytosol] + Tyrosyl-Glutamate [cytosol]
   Genes: SLC15A1 or SLC15A2

1987. Transport of TyrLeuArg, Extracellular
   H+ [extracellular space] + Tyrosyl-Leucyl-Arginine [extracellular space] <=> H+ [cytosol] + Tyrosyl-Leucyl-Arginine [cytosol]
   Genes: SLC15A1 or SLC15A2

1988. Transport of TyrPhetyr, Extracellular
   H+ [extracellular space] + Tyrosyl-Phenylalanyl-Tyrosine [extracellular space] <=> H+ [cytosol] + Tyrosyl-Phenylalanyl-Tyrosine [cytosol]
   Genes: SLC15A1 or SLC15A2

1989. Transport of TyrThr, Extracellular
   H+ [extracellular space] + Tyrosyl-Threonine [extracellular space] <=> H+ [cytosol] + Tyrosyl-Threonine [cytosol]
   Genes: SLC15A1 or SLC15A2

1990. Transport of TyrTrpPhe, Extracellular
   H+ [extracellular space] + Tyrosyl-Tryptophanyl-Phenylalanine [extracellular space] <=> H+ [cytosol] + Tyrosyl-Tryptophanyl-Phenylalanine [cytosol]
   Genes: SLC15A1 or SLC15A2

1991. Transport of Tyrtyr, Extracellular
   H+ [extracellular space] + Tyrosyl-Tyrosine [extracellular space] <=> H+ [cytosol] + Tyrosyl-Tyrosine [cytosol]
   Genes: SLC15A1 or SLC15A2

1992. Transport of TyrValMet, Extracellular
   H+ [extracellular space] + Tyrosyl-Valyl-Methionine [extracellular space] <=> H+ [cytosol] + Tyrosyl-Valyl-Methionine [cytosol]
   Genes: SLC15A1 or SLC15A2

1993. Transport of ValArgGly, Extracellular
   H+ [extracellular space] + Valyl-Arginyl-Glycine [extracellular space] <=> H+ [cytosol] + Valyl-Arginyl-Glycine [cytosol]
   Genes: SLC15A1 or SLC15A2

1994. Transport of ValHisAsn, Extracellular
   H+ [extracellular space] + Valyl-Histidyl-Asparagine [extracellular space] <=> H+ [cytosol] + Valyl-Histidyl-Asparagine [cytosol]
   Genes: SLC15A1 or SLC15A2

1995. Transport of ValLeuPhe, Extracellular
   H+ [extracellular space] + Valyl-Leucyl-Phenylalanine [extracellular space] <=> H+ [cytosol] + Valyl-Leucyl-Phenylalanine [cytosol]
   Genes: SLC15A1 or SLC15A2

1996. Transport of ValLystyr, Extracellular
   H+ [extracellular space] + Valyl-Lysyl-Tyrosine [extracellular space] <=> H+ [cytosol] + Valyl-Lysyl-Tyrosine [cytosol]
   Genes: SLC15A1 or SLC15A2

1997. Transport of ValPheArg, Extracellular
   H+ [extracellular space] + Valyl-Phenylalanyl-Arginine [extracellular space] <=> H+ [cytosol] + Valyl-Phenylalanyl-Arginine [cytosol]
   Genes: SLC15A1 or SLC15A2

1998. Transport of ValProTrp, Extracellular
   H+ [extracellular space] + Valyl-Prolyl-Tryptophan [extracellular space] <=> H+ [cytosol] + Valyl-Prolyl-Tryptophan [cytosol]
   Genes: SLC15A1 or SLC15A2

1999. Transport of ValSerArg, Extracellular
   H+ [extracellular space] + Valyl-Seryl-Arginine [extracellular space] <=> H+ [cytosol] + Valyl-Seryl-Arginine [cytosol]
   Genes: SLC15A1 or SLC15A2

2000. Transport of ValTrpPhe, Extracellular
   H+ [extracellular space] + Valyl-Tryptophanyl-Phenylalanine [extracellular space] <=> H+ [cytosol] + Valyl-Tryptophanyl-Phenylalanine [cytosol]
   Genes: SLC15A1 or SLC15A2